Wipi1 (MGI:MGI:1261864)
GO-CAM causal activity model. Organism: Mus musculus.

Annotated activities:
- Wipi1 has signaling receptor binding [sequence orthology: GO_REF:0000008]
Other statements:
- Wipi1 (located in phagophore assembly site) [sequence orthology: GO_REF:0000008]